staurosporine aglycone
Homo sapiens, Comparative Toxicogenomics Database, MeSH C049985

Staurosporine aglycone results in decreased activity of protein:
- CHEK1, PDPK1 (PMID 10998351)

Interactions in context:
- staurosporine aglycone inhibits the reaction [BDNF protein results in increased phosphorylation of AKT1 protein] (PMID 19962417)
- staurosporine aglycone inhibits the reaction [KMUP 1 results in increased phosphorylation of AKT1 protein] (PMID 19962417)
- staurosporine aglycone inhibits the reaction [Camptothecin results in increased expression of ATG7 protein] (PMID 30266318)
- [staurosporine aglycone binds to and results in decreased activity of NTRK2 protein] inhibits the reaction [Methylphenidate inhibits the reaction [Chlorodiphenyl (54% Chlorine) results in decreased expression of BDNF protein]] (PMID 24394491)
- [staurosporine aglycone binds to and results in decreased activity of NTRK2 protein] inhibits the reaction [[Plant Extracts co-treated with Terpenes co-treated with ginsenoside Rg3] inhibits the reaction [Chlorodiphenyl (54% Chlorine) results in decreased expression of BDNF protein]] (PMID 24394491)
- staurosporine aglycone inhibits the reaction [BDNF protein results in increased phosphorylation of CREB1 protein] (PMID 19962417)
- staurosporine aglycone inhibits the reaction [Camptothecin results in increased expression of BECN1 protein] (PMID 30266318)
- staurosporine aglycone promotes the reaction [N-Methylscopolamine binds to CHRM1 protein] (PMID 10860942)
- staurosporine aglycone inhibits the reaction [KMUP 1 results in increased phosphorylation of CREB1 protein] (PMID 19962417)
- staurosporine aglycone inhibits the reaction [Hemin results in increased expression of FOS mRNA] (PMID 10381381)
- staurosporine aglycone inhibits the reaction [MT3 protein results in decreased susceptibility to Hydrogen Peroxide] (PMID 19767621)
- staurosporine aglycone inhibits the reaction [echinacoside inhibits the reaction [Rotenone results in decreased phosphorylation of NTRK1 protein]] (PMID 23189969)
- [staurosporine aglycone binds to and results in decreased activity of NTRK2 protein] inhibits the reaction [[Plant Extracts co-treated with Terpenes co-treated with ginsenoside Rg3] results in decreased susceptibility to Chlorodiphenyl (54% Chlorine)] (PMID 24394491)
- [staurosporine aglycone binds to and results in decreased activity of NTRK2 protein] results in decreased susceptibility to [Plant Extracts co-treated with Terpenes co-treated with ginsenoside Rg3] (PMID 24394491)
- staurosporine aglycone inhibits the reaction [echinacoside inhibits the reaction [Rotenone results in decreased phosphorylation of NTRK2 protein]] (PMID 23189969)
- staurosporine aglycone inhibits the reaction [Capsaicin results in increased expression of TNFSF10 mRNA] (PMID 22200406)

Effects on cell and tissue processes:
- staurosporine aglycone affects the reaction [echinacoside affects the reaction [Rotenone results in increased apoptotic process]], in HeLa Cells (PMID 23189969)
- staurosporine aglycone inhibits the reaction [echinacoside inhibits the reaction [Rotenone results in increased apoptotic process]], in Neurons, Cell Line, Tumor (PMID 23189969)
- staurosporine aglycone inhibits the reaction [NTRK1 protein affects the reaction [echinacoside affects the reaction [Rotenone results in increased apoptotic process]]], in HeLa Cells (PMID 23189969)
- staurosporine aglycone inhibits the reaction [NTRK2 protein affects the reaction [echinacoside affects the reaction [Rotenone results in increased apoptotic process]]], in HeLa Cells (PMID 23189969)
- staurosporine aglycone inhibits the reaction [Cisplatin results in decreased cell cycle], in Breast, Cell Line, Tumor (PMID 10571245)
- staurosporine aglycone results in decreased cell cycle, in Breast, Cell Line, Tumor (PMID 10571245)
- staurosporine aglycone inhibits the reaction [Nicotine results in increased cell population proliferation], in Cell Line, Tumor (PMID 16790237)
- staurosporine aglycone results in decreased cell population proliferation, in Lung, Fibroblasts (PMID 20579391)
- staurosporine aglycone inhibits the reaction [BDNF results in increased positive regulation of cell migration], in A549 Cells (PMID 36868510)
- staurosporine aglycone inhibits the reaction [BDNF results in increased positive regulation of epithelial to mesenchymal transition], in A549 Cells (PMID 36868510)
